Reaction: Acetyl-CoA + Methylsuccinate <-> Acetate + Methylsuccinyl-CoA (SABIO-RK)

Acetobacter aceti: succinyl-CoA:acetate CoA-transferase (EC 2.8.3.18).
  Acetyl-CoA + Methylsuccinate => Acetate + Methylsuccinyl-CoA; rate law Michaelis-Menten; recombinant; pH 8, 25 °C; kcat 0.46 s^-1, concentration(Acetyl-CoA) 0.001 M, kcat/Km(Methylsuccinate) 7.9 M^-1 s^-1, Km(Methylsuccinate) 0.058 M